# Lysine regulon

Organism: Lactobacillus rhamnosus GG
Source: RegPrecise 3
Regulator type: RNA regulatory element
Size: 5 genes in 2 operons
Method: comparative genomics reconstruction; positions are relative to the first gene's start codon

Regulated operons:
Operon lysX-lysY
  Element: CAAGAAATAGAGGTT... at -279 (score 62.8)
  lysX (LGG_02848): Predicted lysine ABC transporter, fusion of binding protein and permease protein
  lysY (LGG_02849): Predicted lysine ABC transporter, ATPase component
Operon lysA-dapD-dapL
  Element: TTAAACAGATAGAGG... at -281 (score 107.5)
  lysA (LGG_00112): Diaminopimelate decarboxylase (EC 4.1.1.20)
  dapD (LGG_00111): 2,3,4,5-tetrahydropyridine-2,6-dicarboxylate N-acetyltransferase (EC 2.3.1.89)
  dapL (LGG_00110): N-acetyl-L,L-diaminopimelate deacetylase (EC 3.5.1.47)

Biological process: Lysine biosynthesis
Effector: Lysine
Regulator family: RF00168
Regulog: Lysine - Lactobacillaceae
